Candidate Homo sapiens genes, from OCR of the figure and alias matching: PDGFRB, LRP1, ABCA1
Candidate Mus musculus genes, from OCR of the figure and alias matching: Pdgfrb, Lrp1, Abca1, Smad3, Smad2

Caption: Diagram of the mechanism of regulating atherosclerosis of LRP1 in VSMCs and macrophages. (A) LRP1 in VSMCs could degrade extracellular PDFGBB, MMPs, t-PA, and FVIII, which are atherogenic factors, in the way of endocytosis to play the role of anti-atherosclerosis. It could inhibit migration and proliferation of VSMCs to resist atherosclerosis by preventing the activation of TGFβ/Smad2/3/PDGFRβ signaling pathway. Gleevec could also has the effect to inhibit PDGFRβ. Additionally, LRP1 inhibit the activation of ERK1/2 which could suppresses the expression of ABCA1 by promoting phosphorylation of cPLA2. In contrast, LRP1 in VSMCs accelerates the development of atherosclerosis by promoting the uptake of aggLDL and the formation of foam cells. (B) The LRP1 can also be cleaved by γ-secretase to release a 25-kDa β-chain fragment, which translocates to the nucleus to suppress inflammatory gene expression. The phosphorylation of NPxY of LRP1 ICD promotes the expression of ABCA1. Nevertheless, LRP1 in macrophages accelerates the development of atherosclerosis by promoting the uptake of aggLDL and the formation of oxidized LDL. AS, atherosclerosis, ABCA1, ATP-binding cassette transporter A1, cPLA2, cytosolic phospholipase A2.
Paper: The Dual Role of Low-Density Lipoprotein Receptor-Related Protein 1 in Atherosclerosis. Jiefang Chen, et al. Front Cardiovasc Med. 2021;8:682389. PMC8192809, F2
Pathway figure: Dual Role of Low-Density Lipoprotein Receptor-Related Protein 1 in Atherosclerosis
